OR5AP2 (olfactory receptor, family 5, subfamily AP, member 2)
Signalling relations curated in SPIKE. Organism: Homo sapiens.

- Member of: Olfactory receptors-F5 (family)